Organism: Ruegeria sp. (strain TM1040) (Silicibacter sp.)

Sub-pathway: L-seryl-tRNA(Sec) from L-serine and tRNA(Sec)
Step 1 of 1: Serine--tRNA ligase, gene serS (TM1040_0994), UniProt Q1GHY9, EC 6.1.1.11
  tRNA(Ser) + L-serine + ATP = L-seryl-tRNA(Ser) + AMP + diphosphate + H(+) [RHEA:12292]
  tRNA(Sec) + L-serine + ATP = L-seryl-tRNA(Sec) + AMP + diphosphate + H(+) [RHEA:42580]
  Location: Cytoplasm
  Evidence for the pathway: by sequence model

Pathway: selenocysteinyl-tRNA(Sec) biosynthesis (aminoacyl-trna biosynthesis) in Ruegeria sp. (strain TM1040) (Silicibacter sp.).
